Automatic matches of the figure's words to Homo sapiens gene names (unchecked): CRY1, CRY2, COP1

Caption: Models for the proposed function of PFT1 in light signaling during photomorphogenic seedling development and the regulation of flowering. A, Proposed function of PFT1 in light signaling downstream of different photoreceptors. PFT1 may function mainly by up-regulation of the HY5 basic Leu-zipper transcription factor gene, a central positive regulator of early light signaling. COP1- function as negative regulators that target positively acting factors like HY5 to degradation in the proteasome until COP1 inactivation by Pfr- and/or cry1/2-dependent mechanisms. COP1- activity would act downstream of PFT1 by counteracting the protein accumulation of regulatory factors, for which transcription becomes up-regulated by the function of the respective subunit of a plant Mediator complex. PFT1 should also function as a negatively acting component in a phyA signaling cascade that inhibits phyB responses. PIFs, Phytochrome-interacting proteins. B, Proposed function of PFT1 in regulation of the floral transition. PFT1 is thought to mainly function downstream of phyA. As a component of the Mediator complex, PFT1 seems to increase the expression of the CO gene, a central regulator of the photoperiod pathway that is also involved in the acceleration of flowering under high far-red conditions sensed by phyB. CO protein levels are also regulated by phyA and cry1/2, both of which block COP1-dependent ubiquitin ligase activity in the light. Additionally, PFT1 might inhibit expression of the FLC gene, an important repressor of the FT florigen. The model further proposes that PFT1 inhibits phyB-dependent inhibition of in a phyA-dependent manner.
Paper: The Mediator Complex Subunit PFT1 Interferes with COP1 and HY5 in the Regulation of Arabidopsis Light Signaling. Cornelia Klose, et al. Plant Physiol. 2012 Sep;160(1):289-307. PMC3440207, F8
Pathway figure: Models for the proposed function of PFT1 in light signaling during photomorphogenic seedling development and the regulation of flowering
